Organism: Neurospora crassa (strain ATCC 24698 / 74-OR23-1A / CBS 708.71 / DSM 1257 / FGSC 987)

Member: Probable hexaprenyl pyrophosphate synthase, mitochondrial, gene NCU02305, UniProt Q7S565, EC 2.5.1.-
  Cofactors: Mg(2+)
  Location: Mitochondrion
  Function: Assembly of polyisoprenoid side chains. The polyprenyl synthase of coenzyme Q biosynthesis catalyzes the formation from isopentenyl diphosphate of all trans-polyprenyl pyrophosphates generally ranging in length of between 6 and 10 isoprene units depending on the species (By similarity).
Member: Ubiquinone biosynthesis protein coq-4, mitochondrial, gene coq-4, UniProt Q7SEQ9, EC 4.1.1.130
  a 4-hydroxy-3-methoxy-5-(all-trans-polyprenyl)benzoate + H(+) = a 2-methoxy-6-(all-trans-polyprenyl)phenol + CO2 [RHEA:81179]
  Cofactors: Zn(2+)
  Location: Mitochondrion inner membrane; Peripheral membrane protein; Matrix side
  Evidence for the pathway: by sequence model

Pathway: ubiquinone biosynthesis (cofactor biosynthesis) in Neurospora crassa (strain ATCC 24698 / 74-OR23-1A / CBS 708.71 / DSM 1257 / FGSC 987).
